Reaction: NADH + H(+) + (1R,4R)-camphor = (-)-borneol + NAD(+)
Mass and charge balanced.
Compounds:
- NADH (MNXM10; chebi:57945), C21H27N7O14P2, charge -2, SMILES NC(=O)C1=CN([C@@H]2O[C@H](COP(=O)([O-])OP(=O)([O-])OC[C@H]3O[C@@H](N4C=NC5=C4N=CN=C5N)[C@H](O)[C@@H]3O)[C@@H](O)[C@H]2O)C=CC1
- H(+) (MNXM1; mnx:PROTON), H, charge 1, SMILES [H+]
- (1R,4R)-camphor (MNXM732948; chebi:15396), C10H16O, charge 0, SMILES CC1(C)[C@@H]2CC[C@@]1(C)C(=O)C2
- (-)-borneol (MNXM1371485; metacycM:CPD-1908), C10H18O, charge 0, SMILES CC1(C)[C@H]2CC[C@]1(C)C(O)C2
- NAD(+) (MNXM8; chebi:57540), C21H26N7O14P2, charge -1, SMILES NC(=O)C1=CC=C[N+]([C@@H]2O[C@H](COP(=O)([O-])OP(=O)([O-])OC[C@H]3O[C@@H](N4C=NC5=C4N=CN=C5N)[C@H](O)[C@@H]3O)[C@@H](O)[C@H]2O)=C1

The same reaction in each source database:
- ModelSEED: NAD + (-)-Borneol = NADH + H+ + D-Camphor

Names: (-)-borneol:NAD+ oxidoreductase; R02945; (-)-borneol dehydrogenase
EC numbers: 1.1.1.227 ((-)-borneol dehydrogenase)
Source identifiers: ModelSEED rxn15382
MetaNetX MNXR173323
